ZNF827: pathway-derived functional interactions
Reactome functional interaction network. Organism: Homo sapiens.

ZNF827 is acted on by [expression control] EP300, TCF7L2.